Transcription factor: KRAS (KRas proto-oncogene, GTPase)
Species: Homo sapiens
Database: OmniPath curated transcription factor targets

Targets, with the resources that list them (1):
- NR3C2 (nuclear receptor subfamily 3 group C member 2): KEGG
